Causal activity model. Organism: Danio rerio.

1. activity of kdsr [PMID 30718751]
   is causally upstream of or within step 2 (sphingomyelin biosynthetic process) [PMID 30718751]

2. sphingomyelin biosynthetic process
   occurs in: liver [PMID 30718751]

3. activity of kdsr [PMID 30718751]
   is causally upstream of or within step 4 (intracellular sphingolipid homeostasis) [PMID 30718751]

4. intracellular sphingolipid homeostasis
   occurs in: hepatocyte [PMID 30718751]

5. activity of kdsr [PMID 30718751]
   is causally upstream of or within sphingolipid mediated signaling pathway [PMID 30718751]

6. activity of sphk2 [PMID 30718751]
   is causally upstream of or within sphingolipid mediated signaling pathway [PMID 30718751]

Gene products: kdsr, sphk2

Model: ZDB-PUB-190206-8 sphingolipid metabolism